Prolyl endopeptidase FAP (gene FAP, UniProt Q12884, HMDBP13490); also called 170 kDa melanoma membrane-bound gelatinase, Dipeptidyl peptidase FAP, Fibroblast activation protein alpha, Gelatine degradation protease FAP, Integral membrane serine protease, Post-proline cleaving enzyme, Serine integral membrane protease, Surface-expressed protease, FAPalpha, SIMP, Seprase

Organism: Homo sapiens
EC: 3.4.21.26, 3.4.14.5, 3.4.21.-
Specific function: Cell surface glycoprotein serine protease that participates in extracellular matrix degradation and involved in many cellular processes including tissue remodeling, fibrosis, wound healing, inflammation and tumor growth. Both plasma membrane and soluble forms exhibit post-proline cleaving endopeptidase activity, with a marked preference for Ala/Ser-Gly-Pro-Ser/Asn/Ala consensus sequences, on substrate such as alpha-2-antiplasmin SERPINF2 and SPRY2 (PubMed:14751930, PubMed:16223769, PubMed:16480718, PubMed:16410248, PubMed:17381073, PubMed:18095711, PubMed:21288888, PubMed:24371721). Degrade also gelatin, heat-denatured type I collagen, but not native collagen type I and IV, vitronectin, tenascin, laminin, fibronectin, fibrin or casein (PubMed:9065413, PubMed:2172980, PubMed:7923219, PubMed:10347120, PubMed:10455171, PubMed:12376466, PubMed:16223769, PubMed:16651416, PubMed:18095711). Also has dipeptidyl peptidase activity, exhibiting the ability to hydrolyze the prolyl bond two residues from the N-terminus of synthetic dipeptide substrates provided that the penultimate residue is proline, with a preference for Ala-Pro, Ile-Pro, Gly-Pro, Arg-Pro and Pro-Pro (PubMed:10347120, PubMed:10593948, PubMed:16175601, PubMed:16223769, PubMed:16651416, PubMed:16410248, PubMed:17381073, PubMed:21314817, PubMed:24371721, PubMed:24717288). Natural neuropeptide hormones for dipeptidyl peptidase are the neuropeptide Y (NPY), peptide YY (PYY), substance P (TAC1) and brain natriuretic peptide 32 (NPPB) (PubMed:21314817). The plasma membrane form, in association with either DPP4, PLAUR or integrins, is involved in the pericellular proteolysis of the extracellular matrix (ECM), and hence promotes cell adhesion, migration and invasion through the ECM. Plays a role in tissue remodeling during development and wound healing. Participates in the cell invasiveness towards the ECM in malignant melanoma cancers. Enhances tumor growth progression by increasing angiogenesis, collagen fiber degradation and apoptosis and by reducing antitumor response of the immune system. Promotes glioma cell invasion through the brain parenchyma by degrading the proteoglycan brevican. Acts as a tumor suppressor in melanocytic cells through regulation of cell proliferation and survival in a serine protease activity-independent manner.
Domains: DPPIV_N (PF00930), Peptidase_S9 (PF00326)

Associated metabolites:
Fibrin; Neuropeptide Y; Prolyl

Gene Ontology:
Biological process: proteolysis involved in cellular protein catabolic process; endothelial cell migration; mitotic cell cycle arrest; regulation of fibrinolysis; melanocyte apoptotic process; melanocyte proliferation; negative regulation of cell proliferation involved in contact inhibition; negative regulation of extracellular matrix disassembly; negative regulation of extracellular matrix organization; positive regulation of cell cycle arrest; positive regulation of execution phase of apoptosis; regulation of collagen catabolic process; angiogenesis; cell adhesion; proteolysis
Cellular component: plasma membrane; peptidase complex; cytoplasm; extracellular space; cell surface; lamellipodium membrane; apical part of cell; lamellipodium; basal part of cell; integral to membrane; focal adhesion; ruffle membrane
Molecular function: dipeptidyl-peptidase activity; protein homodimerization activity; peptidase activity; serine-type peptidase activity; serine-type endopeptidase activity; identical protein binding; endopeptidase activity; protease binding; integrin binding

References:
PMID 15815621, PMID 15489334, PMID 16335952, PMID 16651416, PMID 7911242, PMID 9247085, PMID 9065413, PMID 10644713, PMID 7519584, PMID 15809306, PMID 14751930, PMID 2172980, PMID 7923219, PMID 10347120, PMID 10593948, PMID 10455171, PMID 12376466, PMID 16175601, PMID 17105646, PMID 16480718, PMID 16410248, PMID 17381073, PMID 18095711, PMID 18262497, PMID 20707604, PMID 21314817, PMID 21288888, PMID 24371721